Exu regulon transcriptional regulator (exuR, b3094, UniProt P0ACL2)

Organism: Escherichia coli K-12 MG1655
General function: transcription, DNA-templated
Specific function: Repressor for the exu regulon that encode genes involved in hexuronate utilization. It regulates the ExuT, UxaCA and UxuRAB operons. Binds D-tagaturonate and D-fructuronate as inducers.

Gene Ontology
Function: DNA binding; negative regulation of transcription, DNA-templated; sequence-specific DNA binding transcription factor activity; transcription, DNA-templated